Lncbate10 Creb1 PMID:28763438
Organism: Mus musculus
Type: Gene Ontology causal activity model
Gene products: Celf1, Creb1, Lncbate10, Ppargc1a

Other statements:
- Creb1 (acts upstream of or within gene expression) [mutant phenotype: PMID 28763438]
- Lncbate10 (acts upstream of or within brown fat cell differentiation; acts upstream of or within white fat cell differentiation; acts upstream of or within cellular response to cold; acts upstream of or within gene expression; molecularly interacts with Celf1 (acts upstream of or within gene expression)) [mutant phenotype, protein binding, rapid amplification of cDNA ends polymerase chain reaction: PMID 28763438]
- Ppargc1a (molecularly interacts with Celf1 (acts upstream of or within gene expression)) [protein binding: PMID 28763438]